# Methylergometrine
KEGG drug group DG00445

Class:
Neuropsychiatric agent
DG01964  Ergot alkaloid
Metabolizing enzyme substrate
DG01633  CYP3A/CYP3A4 substrate
DG02913  CYP3A4 substrate

Members:
D08207  Methylergometrine (INN)
D00680  Methylergonovine maleate (USP); Methylergometrine maleate (JP19)  <JP/US>

Comment:
ATC code: G02AB01
